TNFSF15: innate immunity interactions
Curated in InnateDB. Organism: Homo sapiens.

TNFRSF25 interacts with TNFSF15 (physical association). affinity chromatography technology, PMID 11911831; anti bait coimmunoprecipitation, epithelial cell, embryonic kidney cell line, PMID 20403353
TNFSF15 interacts with POLR2F (transcriptional regulation; TNFSF15 dna). chromatin immunoprecipitation assay, lymphocyte, Burkitt lymphoma cell line, PMID 23994473